BDKRB2-OPRK1 complex
Homo sapiens, CORUM

Kappa opioid receptor (KOR)/bradykinin B2 receptor (B2R) heteromers triggered dynorphin A (1-13)-induced G(alpha)s/protein kinase A signaling pathway activity, including upregulation of intracellular cAMP levels and cAMP-response element luciferase reporter activity, resulting in increased cAMP-response element-binding protein (CREB) phosphorylation, which could be dampened by the protein kinase A (PKA) inhibitor H89. This indicated that the co-existence of KOR and B2R is critical for CREB phosphorylation. In addition, dynorphin A (1-13) induced a significantly higher rate of proliferation in HEK293-KOR/B2R and human SH-SY5Y cells than in the control group. These results indicate that KOR can form a heterodimer with B2R and this leads to increased protein kinase A activity by the CREB signaling pathway, leading to a significant increase in cell proliferation (PMID: 28069442).

Functions: G protein-coupled receptor signaling pathway; cell population proliferation; protein kinase A signaling
Cell line: HEK293 cells
Purification: bioluminescence resonance energy transfer; fluorescent resonance energy transfer
Reference: PMID 28069442

Subunits (2):
- OPRK1 (opioid receptor kappa 1): Kappa-type opioid receptor
- BDKRB2 (bradykinin receptor B2): B2 bradykinin receptor
